Curated chemical-gene interactions, Comparative Toxicogenomics Database
Organism: Homo sapiens

The compound analog binds to protein:
- EIF4E (PMID 27592390)

Compound: squaramide (MeSH C000609819)
